Relations of Homo sapiens SPAG11B in Comparative Toxicogenomics Database, through Pathway Commons

SPAG11B is affected by polychlorobiphenyl [PMID 21334430]; valproic acid [PMID 29154799].